MNXR153803: 14-methyl-hexa-decanoyl-ACP C-acyltransferase decarboxylating

Reaction: 14-methyl-hexa-decanoyl-ACP (MNXM1091620) + carboxyacetyl-[acyl-carrier protein] (MNXM731937) = 16-methyl-3-oxo-hexa-decanoyl-ACP (MNXM1091631) + CO2 (MNXM13) + acyl carrier protein
Not balanced or not checked.
Compounds:
- 14-methyl-hexa-decanoyl-ACP (MNXM1091620; biggM:14mhdACP)
- carboxyacetyl-[acyl-carrier protein] (MNXM731937; chebi:17330), C3H3O3S*, charge 0, SMILES [*]SC(=O)CC(=O)O
- 16-methyl-3-oxo-hexa-decanoyl-ACP (MNXM1091631; biggM:16m3ohdACP)
- CO2 (MNXM13; chebi:16526), CO2, charge 0, SMILES O=C=O
- acyl carrier protein (named as in the source reaction)

The same reaction in each source database:
- BiGG 14MHDAAD (14-methyl-hexa-decanoyl-ACP C-acyltransferase decarboxylating): Acyl carrier protein + CO2 CO2 + 16-methyl-3-oxo-hexa-decanoyl-ACP = H+ + Malonyl-[acyl-carrier protein] + 14-methyl-hexa-decanoyl-ACP
